SERPINA5: pathway-derived functional interactions
Reactome functional interaction network. Organism: Homo sapiens.

- SERPINA5 inhibits (-) [inhibition] F11, F13A1, F13B, F5, F8, GP1BA, GP1BB, GP5, GP9, VWF.
- SERPINA5 inhibits (-) and is acted on by [activation, inhibition] FGA, FGB, FGG.
- SERPINA5 is functionally linked, without direction, to [same complex, shared input] PROC.
- SERPINA5 is functionally linked, without direction, to [same reaction] F2, SERPINE2.